The Chloroplast Outer Envelope Porin 40 (OEP40) Family (TC 1.B.96)

Transporter Classification Database family. Class 1: Channels/Pores; subclass 1.B: β-Barrel Porins. 6 transport systems.

1.B.96.1.1  OEP40 porin of 358 aas and 10 transmembrane β-strands. The reconstituted recombinant OEP40 protein forms a high conductance β-barrel ion channel with subconductant states in planar lipid bilayers. It is slightly cation-selective PK+/PCl- ≈ 4:1 and rectifying (i⃗/i⃖ ≅ 2) with a slope conductance of Ḡmax ≅ 690 picosiemens. It has a restriction zone diameter of ≅ 1.4 nm and is permeable to glucose, glucose 1-phosphate and glucose 6-phosphate, but not for maltose. Moreover, channel properties are regulated by trehalose 6-phosphate, which cannot permeate. Thus, OEP40 is a "glucose-gate" in the outer envelope membrane of chloroplasts, facilitating selective metabolite exchange between chloroplasts and the surrounding cytoplasm of the cell (Harsman et al. 2016).These porins and many others in eukaryotes have been reviewed and analyzed by Roumia et al. 2020.
Example: OEP40 of Arabidopsis thaliana (Mouse-ear cress)
Substrates: ion, anion, cation, D-glucopyranose 1-phosphate, beta-D-glucose 6-phosphate, alpha-D-glucose 6-phosphate, D-glucopyranose
Protein: CAA0387124.1 - unnamed protein product - Arabidopsis thaliana

1.B.96.1.2  Uncharacterized OEP40 homologue of 304 aas and 10 putative β-strands
Example: OEP40 homolog of Nyssa sinensis
Protein: KAA8515724.1 - hypothetical protein F0562_018665 - Nyssa sinensis

1.B.96.1.3  Uncharacterized protein of 506 aas
Example: UP of Marchantia paleacea
Protein: KAG6553538.1 - hypothetical protein Mapa_004451 - Marchantia paleacea

1.B.96.1.4  Uncharacterized putative beta-barrel protein of 528 aas and 1 N-terminal TMS
Example: UP of Physcomitrium patens
Protein: PNR55727.1 - hypothetical protein PHYPA_006624 - Physcomitrium patens - 1 TMS

1.B.96.1.5  Uncharacterized protein of 426 aas and possibly one N-terminal TMS
Example: UP of Klebsormidium nitens
Protein: GAQ80651.1 - hypothetical protein KFL_000590030 - Klebsormidium nitens

1.B.96.1.6  Uncharacterized protein of 487 aas, possibly with an N-terminal TMS, annotated in the NCBI database as cyclic nucleotide-gated ion channel 2. However, the first 350 aas are homologous to OEP40 family members while the C-terminal residues (residues 400 - 480) are homologous to the cyclic nucleotide-gated ion channel, TMSs 2 - 31/2, of TC# 1.A.1.5.6.
Example: UP of Zea mays
Substrates: ion
Protein: PWZ43582.1 - Cyclic nucleotide-gated ion channel 2 - Zea mays - 3 TMS